Pathway: lipopolysaccharide biosynthesis
Organism: Prosthecochloris aestuarii (strain DSM 271 / SK 413)

Class: Bacterial outer membrane biogenesis

Member: 3-deoxy-manno-octulosonate cytidylyltransferase, gene kdsB (Paes_1866), UniProt B4S4I2, EC 2.7.7.38
  3-deoxy-alpha-D-manno-oct-2-ulosonate + CTP = CMP-3-deoxy-beta-D-manno-octulosonate + diphosphate [RHEA:23448]
  Location: Cytoplasm
  Evidence for the pathway: by sequence model
